Pathway figure: Types I and III IFNs canonical signaling pathways
Paper: IFN-λ: A New Class of Interferon with Distinct Functions-Implications for Hepatitis C Virus Research. Bing Liu, et al. Gastroenterol Res Pract. 2015;2015:796461. PMC4452855, F2
Text mining of the figure suggests these Homo sapiens genes: IFNA1, IFNA4, IFNAR2, IFNAR1, IFNLR1, TYK2, STAT2, IRF3, IRF7, ISG15, SOCS1, USP18, IFNA2

Caption: Types I and III IFNs canonical signaling pathways. Viruses, including HCV, are recognized by pattern recognition receptor (PRR), TLR3, and/or RIG-I-like receptor, leading to the activation of kinases. This in turn results in phosphorylation of IRF3 and IRF7 and activation of NF-κB. They translocate to nucleus to form heterodimers, respectively, which can catalyze transcription of IFN-α, IFN-β, and IFN-λ genes by binding to specific DNA sequences. Then, Types I and III IFNs move out of nucleus to bind to their specific receptors on the cell membrane and trigger an overlap pathway, Jak/STAT signaling pathway. Upon binding to their cognate receptors, Type I can phosphorylate both STAT1 and STAT2 to form ISGF3 that binds to ISRE in the promoter region of ISGs to upregulate their transcription and Type III IFN also can phosphorylate STAT1 to form a homodimer GAF and induce ISGs expression with GAS in the promoter region. A myriad of ISG products is not only antiviral factors but also participation in the signaling pathway in virtue of positive/negative feedback.
